3-Vinylbacteriochlorophyllide a (cpd19422) in ModelSEED biochemistry

formula C35H35MgN4O5, charge -1, mass 617.0; SMILES C=CC1:C(C):C2:C:C3:[N]4->[Mg]56[N]:2:C:1:C:C1:[N]~5:C(:C:C2:C(C):C5:C(:C(:C:4[C@@H](CCC(=O)[O-])[C@@H]3C)C(C(=O)OC)C5=O):[N]:26)[C@H](CC)[C@H]1C; InChIKey GEOCEDRSVWTNBV-PJKKRCHGSA-N

Synonyms: 2-deacetyl-2-vinyl bacteriochlorophyllide a; 3-Deacetyl-3-vinylbacteriochlorophyllide a; 3-deacetyl-3-vinylbacteriochlorophyllide a; 3-vinyl-bacteriochlorophyllide a

KEGG C18152; MetaCyc CPD-9097

Formed in:
- 2 H+ + Chlorophyllide + Reducedferredoxin <=> Oxidizedferredoxin + 3-Vinylbacteriochlorophyllide a (rxn15923)
- 3-Hydroxyethylbacteriochlorophyllide a => H2O + H+ + 3-Vinylbacteriochlorophyllide a (rxn15924, EC 4.2.1.-)
- H2O + ATP + H+ + Chlorophyllide <=> ADP + Phosphate + 3-Vinylbacteriochlorophyllide a (rxn25155)
- H2O + ATP + Chlorophyllide + AH2 <=> ADP + Phosphate + A + 3-Vinylbacteriochlorophyllide a (rxn39928, EC 1.3.99.35)
Consumed in:
- H2O + 3-Vinylbacteriochlorophyllide a <=> 2-desacetyl-2-hydroxyethyl bacteriochlorophyllide a, (rxn25156)
- ADP + Phosphate + 3-Vinylbacteriochlorophyllide a + 2 Oxidized-ferredoxins <=> H2O + ATP + H+ + Chlorophyllide + 2 Reduced-ferredoxins (rxn43800)